Reaction: Gly-Phe + H2O = glycine + L-phenylalanine
Not balanced or not checked.

The same reaction in each source database:
- BiGG: Glycine + L-Phenylalanine = H2O H2O + Gly-Phe

Names: Gly-Phe aminopeptidase

Source identifiers: BiGG GLYPHEAP
MetaNetX MNXR157881
